Kinetic measurements of one enzymatic reaction
Homo sapiens: phosphoinositide 5-phosphatase (EC 3.1.3.36), INPPL1 (O15357). Source: Comparative mechanistic and substrate specificity study of inositol polyphosphate 5-phosphatase Schizosaccharomyces pombe Synaptojanin and SHIP2 (PMID 15316017).
  - forward direction; cofactor Mg2+
  values for wildtype SHIP2, pH 7.4, 30.0 °C: kcat/Km(Inositol 2,4,5,6-tetrakisphosphate) 4600 M^-1 s^-1
Schizosaccharomyces pombe: phosphoinositide 5-phosphatase (EC 3.1.3.36), syj1 (O43001). Source: Comparative mechanistic and substrate specificity study of inositol polyphosphate 5-phosphatase Schizosaccharomyces pombe Synaptojanin and SHIP2 (PMID 15316017).
  - forward direction; cofactor Mg2+
  values for wildtype, pH 7.4, 30.0 °C: kcat/Km(Inositol 2,4,5,6-tetrakisphosphate) 3.82e+04 M^-1 s^-1

Reaction: H2O + Inositol 2,4,5,6-tetrakisphosphate <-> Phosphate + Inositol 2,4,6-trisphosphate (SABIO-RK)
MetaNetX Reaction: MNXR133596